GOLGA8T (Homo sapiens): relations recorded in Comparative Toxicogenomics Database

GOLGA8T is affected by N,N-diethyl-m-toluamide [PMID 28991164]; ethylparaben [PMID 37690743]; fipronil [PMID 28991164].